Curated chemical-gene interactions, Comparative Toxicogenomics Database
Organism: Homo sapiens

The compound results in increased expression of mRNA:
- ALOX15 (PMID 16166323)

The compound results in increased expression of protein:
- ALOX15 (PMID 16166323)

The compound results in increased phosphorylation of protein:
- VASP (PMID 16166323)

Interactions in context:
- 2-methyl-1-((4-methyl-5-isoquinolinyl)sulfonyl)homopiperazine inhibits the reaction [[the compound co-treated with PRKG1 protein] results in increased activity of ARHGEF17 protein] (PMID 23195829)
- [the compound co-treated with PRKG1 protein co-treated with ARHGEF17 protein] results in increased activity of SRF protein (PMID 23195829)
- [the compound co-treated with PRKG1 protein] promotes the reaction [ARHGEF17 protein results in increased activity of RHOA protein] (PMID 23195829)
- [the compound co-treated with PRKG1 protein] results in increased activity of ARHGEF17 protein (PMID 23195829)
- the compound promotes the reaction [PRKG1 protein binds to and results in increased phosphorylation of ARHGEF17 protein] (PMID 23195829)
- [calyculin A co-treated with Okadaic Acid] inhibits the reaction [2-methyl-1-((4-methyl-5-isoquinolinyl)sulfonyl)homopiperazine inhibits the reaction [[the compound co-treated with PRKG1 protein] results in increased activity of ARHGEF17 protein]] (PMID 23195829)
- KT 5823 inhibits the reaction [the compound promotes the reaction [PRKG1 protein binds to and results in increased phosphorylation of ARHGEF17 protein]] (PMID 23195829)
- Y 27632 inhibits the reaction [[the compound co-treated with PRKG1 protein] results in increased activity of ARHGEF17 protein] (PMID 23195829)
- [the compound co-treated with PRKG1 protein] results in increased activity of RHOA protein (PMID 23195829)
- KT 5823 inhibits the reaction [[the compound co-treated with PRKG1 protein] results in increased activity of RHOA protein] (PMID 23195829)
- the compound results in increased activity of [SCNN1A binds to SCNN1B binds to SCNN1G binds to SCNN1D] (PMID 19359370)

Compound: 8-((4-chlorophenyl)thio)cyclic-3',5'-GMP (MeSH C055656)
